Hermansky-Pudlak syndrome
Organism: Homo sapiens
Source: UniProt keyword, keyword

Members (11):
- AP3B1, AP3D1, BLOC1S3, BLOC1S5, BLOC1S6, DTNBP1, HPS1, HPS3, HPS4, HPS5, HPS6